A KEGG ortholog group

Functional classification
  KEGG Orthology (KO) > Brite Hierarchies > Protein families: signaling and cellular processes > Transporters
  Transporters > ABC transporters, eukaryotic type > ABCB (MDR/TAP) subfamily > ABCB-BAC subgroup

This ortholog is ATP-binding cassette, subfamily B, bacterial RamB/AmfA.
KEGG ortholog K24911
Symbol: ramB, amfA

Cross-references
  COG: COG1132
  TC: 3.A.1.127

References
  Ma H and Kendall K. Cloning and analysis of a gene cluster from Streptomyces coelicolor that causes accelerated aerial mycelium formation in Streptomyces lividans. J Bacteriol 176:3800-11 (1994) PMID:8206859
  Ueda K et al. AmfS, an extracellular peptidic morphogen in Streptomyces griseus. J Bacteriol 184:1488-92 (2002) doi:10.1128/jb.184.5.1488-1492.2002
